Deploying synthetic biology to access novel regions of chemical space
Deploying Microbial Synthesis for Halogenating and Diversifying Medicinal Alkaloid Scaffolds. Samuel A. Bradley, et al. Front Bioeng Biotechnol. 2020;8:594126. PMC7644825, F1

Deploying synthetic biology to access novel regions of chemical space. (A) Readily available bulk feedstocks can be fed to yeast strains hosting refactored plant biosynthetic pathways. Natural products can then be extracted from fermentation broth. (B) Engineering of the plant biosynthetic pathway within the yeast chassis can allow or improve turnover of halogenated substrate analogs. Halogenated natural product scaffolds can be extracted from the fermentation broth. Promiscuous or engineered enzyme variants in engineered plant pathways are colored by red, blue and white arrows in the middle panel. (C) Introduction of halogenases can yield halogenated products from natural substrates. Promiscuous or engineered enzyme variants in engineered plant pathways are colored by red, blue and white arrows in the middle panel. Halogenase is depicted by a green arrow. (D) Schematic depicting the halogen derivatives surrounding natural product scaffolds in a hypothetical chemical space in which more similar compounds appear closer together. Halogens can facilitate targeted cross-coupling reactions that allow “hopping” to entirely new and chemically distinct regions of chemical space.
